MNXR105667: Y+LAT2 Utilized transport

Reaction: L-leucine (MNXM1106761) [side 1] + Na(+) (MNXM27) [side 2] + L-methionine (MNXM738804) [side 2] = L-leucine (MNXM1106761) [side 2] + Na(+) (MNXM27) [side 1] + L-methionine (MNXM738804) [side 1]
Mass and charge balanced. Transport between compartments.
Compounds:
- L-leucine (MNXM1106761; chebi:57427), C6H13NO2, charge 0, SMILES CC(C)C[C@H]([NH3+])C(=O)[O-]
- Na(+) (MNXM27; chebi:29101), Na, charge 1, SMILES [Na+]
- L-methionine (MNXM738804; chebi:57844), C5H11NO2S, charge 0, SMILES CSCC[C@H]([NH3+])C(=O)[O-]

The same reaction in each source database:
- BiGG r1740 (Y+LAT2 Utilized transport): L-Methionine [cytosol] + Sodium [cytosol] + L-Leucine [extracellular] = L-Leucine [cytosol] + L-Methionine [extracellular] + Sodium [extracellular]
- VMH r1740: Sodium [extracellular] + L-leucine [cytosol] + L-methionine [extracellular] => Sodium [cytosol] + L-methionine [cytosol] + L-leucine [extracellular]
